MNXR126857: R06519

Reaction: AH2 (MNXM1102421) + O2 (MNXM735438) + Dihydroceramide (MNXM738867) = Ceramide (MNXM1105911) + A (MNXM35) + 2 H2O (WATER)
Not balanced or not checked.
Compounds:
- AH2 (MNXM1102421; seedM:cpd11610)
- O2 (MNXM735438; chebi:15379), O2, charge 0, SMILES O=O
- Dihydroceramide (MNXM738867; seedM:cpd08908), C19H38NO3*, charge 0, SMILES [*]C(=O)N[C@@H](CO)[C@H](O)CCCCCCCCCCCCCCC
- Ceramide (MNXM1105911; seedM:cpd00167), C19H36NO3*, charge 0, SMILES [*]C(=O)N[C@@H](CO)[C@H](O)/C=C/CCCCCCCCCCCCC
- A (MNXM35; chebi:13193), H4*, charge 0, SMILES [H][*]([H])([H])[H]
- H2O (WATER; mnx:WATER), H2O, charge 0, SMILES [H]O[H]
EC numbers: 1.14.-.-

The same reaction in each source database:
- ModelSEED rxn07109 (R06519): O2 + Dihydroceramide + AH2 = 2 H2O + Ceramide + A
